AMTN (Homo sapiens): relations recorded in Comparative Toxicogenomics Database
Gene-to-gene relations here were derived automatically, often by joining two papers through a shared chemical. They need not mean that one gene acts on the other.

AMTN is affected by CGP 52608 [PMID 28238834]; benzo[a]pyrene [PMID 27901495]; bis(2-chloroethyl) sulfide [PMID 25102026]; bisphenol A [PMID 31601247]; fulvestrant [PMID 31601247]; hydroquinone O-beta-D-glucopyranoside [PMID 17103032]; kojic acid [PMID 16595896]; methylarsonous acid [PMID 22108045]; sodium arsenite [PMID 29301061]; valproic acid [PMID 29154799].
AMTN is in a complex with RORA.